Adrenal–gut–brain axis imbalance contributes to aggravation of diabetes-related depression
The Role of the Adrenal–Gut–Brain Axis on Comorbid Depressive Disorder Development in Diabetes. Thalita Mázala-de-Oliveira, et al. Biomolecules. 2023 Oct;13(10). PMC10604999, F2

Adrenal–gut–brain axis imbalance contributes to aggravation of diabetes-related depression. In diabetes, hyperglycemia and hypercortisolism are associated with gut microbiota dysbiosis, as well as with changes in the central nervous system. Furthermore, the dysbiosis favors disruption of the endothelial intestinal barrier and the translocation of bacterial products into the blood, activating inflammatory signaling pathways. In the central nervous system, alterations in the physiology of the hippocampus are observed, associated with an imbalance in the neurotransmitters and a decrease in BDNF levels. Together, the exacerbation of neuroinflammation and glutamatergic transmission in the brain results in the worsening of depressive symptoms and the development of the treatment-resistant depression in diabetic patients.
